MNXR150919: docosahexaenoate,[reduced NADPH---hemoprotein reductase]:oxygen oxidoreductase (22-hydroxydocosahexaenoate forming)

Reaction: 22-hydroxy-(4Z,7Z,10Z,13Z,16Z,19Z)-docosahexaenoate (MNXM146346) + [Oxidized NADPH---hemoprotein reductase] (MNXM729103) + H2O (WATER) = (4Z,7Z,10Z,13Z,16Z,19Z)-docosahexaenoate (MNXM7161) + [Reduced NADPH---hemoprotein reductase] (MNXM728239) + O2 (MNXM735438)
Not balanced or not checked.
Compounds:
- 22-hydroxy-(4Z,7Z,10Z,13Z,16Z,19Z)-docosahexaenoate (MNXM146346; chebi:77015), C22H31O3, charge -1, SMILES O=C([O-])CC/C=C\C/C=C\C/C=C\C/C=C\C/C=C\C/C=C\CCO
- [Oxidized NADPH---hemoprotein reductase] (MNXM729103; keggC:C03161)
- H2O (WATER; mnx:WATER), H2O, charge 0, SMILES [H]O[H]
- (4Z,7Z,10Z,13Z,16Z,19Z)-docosahexaenoate (MNXM7161; chebi:77016), C22H31O2, charge -1, SMILES CC/C=C\C/C=C\C/C=C\C/C=C\C/C=C\C/C=C\CCC(=O)[O-]
- [Reduced NADPH---hemoprotein reductase] (MNXM728239; keggC:C03024)
- O2 (MNXM735438; chebi:15379), O2, charge 0, SMILES O=O
EC numbers: 1.14.14.79 (docosahexaenoic acid omega-hydroxylase)

The same reaction in each source database:
- KEGG R10795 (docosahexaenoate,[reduced NADPH---hemoprotein reductase]:oxygen oxidoreductase (22-hydroxydocosahexaenoate forming)): (4Z,7Z,10Z,13Z,16Z,19Z)-Docosahexaenoic acid + [Reduced NADPH---hemoprotein reductase] + Oxygen <=> 22-Hydroxydocosahexaenoate + [Oxidized NADPH---hemoprotein reductase] + H2O
